Glycan: (Gal)1 (GlcNAc)1 (LFuc)1 (Asn)1
KEGG glycan G10635

## Properties
- Mass: 511.5 (Asn)
- Composition: (Gal)1 (GlcNAc)1 (LFuc)1 (Asn)1

## Cross-references
- CCSD
- GlyTouCan: G61459JW
- JCGGDB: JCGG-STR002937
